MNXR154971: Transport of Decenoyl Carnitine into Extra Cellular Space

Reaction: 9-Decenoylcarnitine [side 1] = 9-Decenoylcarnitine [side 2]
Mass and charge balanced. Transport between compartments.
Compounds:
- 9-Decenoylcarnitine (MNXM1363429; chebi:88543), C17H31NO4, charge 0, SMILES C=CCCCCCCCC(=O)OC(CC(=O)[O-])C[N+](C)(C)C

The same reaction in each source database:
- BiGG C101CRNe (Transport of Decenoyl Carnitine into Extra Cellular Space): Decenoyl Carnitine [extracellular] = Decenoyl Carnitine [cytosol]
- BiGG EX_c101crn_e (Exchange of Decenoyl Carnitine): Decenoyl Carnitine [model boundary] = Decenoyl Carnitine [extracellular]
- VMH C101CRNe: decenoyl carnitine [cytosol] => decenoyl carnitine [extracellular]
- VMH C101CRNtr: decenoyl carnitine [extracellular] => decenoyl carnitine [cytosol]
